Possible Homo sapiens genes, matched automatically to the figure's text: PTEN, RAC1, CDC42, MDM2, BAD, MTOR

Caption: Arsenic-mediated disruption of PI3K/AKT signaling pathway. Depending on the receptor, different proteins can bind to the phosphorylated tyrosine residue of the RTK to recruit PI3K to the plasma membrane. There, the activated PI3K can interact with phosphatidylinositol 4,5-bisphosphate (PIP2) on the inner side of the membrane, and catalyze its phosphorylation to phosphatidylinositol 3,4,5-triphosphate (PIP3). PIP3 activates the kinase AKT, which is capable of phosphorylating a number of target proteins in the cytoplasm and nucleus. Some of the direct targets of PI3K (light blue) and AKT (grey), and their consequences on cell fate are depicted. Arsenic targets sulfhydryl groups of PI3K kinases such as c-Src, also resulting in activation of the PI3K/AKT pathway. AsIII can also activate AKT independently of PI3K, both through STAT3 and/or induction of miR-190. PTEN is an inhibitor of the pathway that has been shown to be a target of arsenic in stem cells. Among other mechanisms, methylation patterns at the promoter region of the p53 gene have been shown to be modified by arsenic, resulting in silencing of this tumor suppressor.
Paper: Molecular features in arsenic-induced lung tumors. Roland Hubaux, et al. Mol Cancer. 2013;12:20-20. PMC3626870, Figure 4
Pathway figure: Arsenic-mediated disruption of PI3K/AKT signaling pathway
